A human disease entry

Genes:
* (OLMS1) TRPV3 (transient receptor potential cation channel subfamily V member 3)
* (OLMS2) PERP (p53 apoptosis effector related to PMP22)
* (OLMSX) MBTPS2 (membrane bound transcription factor peptidase, site 2)

The disease described above: Olmsted syndrome
KEGG disease H02517
Category: Congenital malformation

Olmsted syndrome (OLMS) is a very rare congenital disorder characterized by palmoplantar and periorificial keratoderma, alopecia in most cases, and severe itching.

Classification:
* Human diseases in ICD-11 classification > 14 Diseases of the skin > Genetic and developmental disorders affecting the skin > EC20  Genetic disorders of keratinisation

Cross-references:
* ICD-11: EC20.30
* OMIM: 614594 619208 300918

References:
* Lin Z et al. Exome sequencing reveals mutations in TRPV3 as a cause of Olmsted syndrome. Am J Hum Genet 90:558-64 (2012) doi:10.1016/j.ajhg.2012.02.006
* Duchatelet S et al. Mutations in PERP Cause Dominant and Recessive Keratoderma. J Invest Dermatol 139:380-390 (2019) doi:10.1016/j.jid.2018.08.026
* Haghighi A et al. A missense mutation in the MBTPS2 gene underlies the X-linked form of Olmsted syndrome. J Invest Dermatol 133:571-3 (2013) doi:10.1038/jid.2012.289
